Pathway figure: A prospective evaluation of serum kynurenine metabolites and risk of pancreatic cancer
Paper: A prospective evaluation of serum kynurenine metabolites and risk of pancreatic cancer. Joyce Y. Huang, et al. PLoS One. 2018;13(5):e0196465. PMC5937773, F1

Caption: . The schematic metabolic pathway of tryptophan and kyurenine.
